Reaction: NADH + (6E)-8-oxogeranial = 10-hydroxynerol + NAD(+)
Not balanced or not checked.
Compounds:
- NADH (MNXM10; chebi:57945), C21H27N7O14P2, charge -2, SMILES NC(=O)C1=CN([C@@H]2O[C@H](COP(=O)([O-])OP(=O)([O-])OC[C@H]3O[C@@H](N4C=NC5=C4N=CN=C5N)[C@H](O)[C@@H]3O)[C@@H](O)[C@H]2O)C=CC1
- (6E)-8-oxogeranial (MNXM1790; chebi:64239), C10H14O2, charge 0, SMILES C/C(C=O)=C\CC/C(C)=C/C=O
- 10-hydroxynerol (MNXM33058; metacycM:CPD-7979), C10H18O2, charge 0, SMILES C/C(=C/CO)CC/C=C(\C)CO
- NAD(+) (MNXM8; chebi:57540), C21H26N7O14P2, charge -1, SMILES NC(=O)C1=CC=C[N+]([C@@H]2O[C@H](COP(=O)([O-])OP(=O)([O-])OC[C@H]3O[C@@H](N4C=NC5=C4N=CN=C5N)[C@H](O)[C@@H]3O)[C@@H](O)[C@H]2O)=C1

The same reaction in each source database:
- ModelSEED: NAD + 10-hydroxynerol = NADH + 3 H+ + 8-Oxogeranial

Names: alcohol dehydrogenase [NAD(P)+]; ALCOHOL-DEHYDROGENASE-NADP+-RXN.c.metaexp.CPD-7979_CPD-9978_NAD_NADH; alcohol dehydrogenase [NAD(P)]; alcohol:NAD(P)+ oxidoreductase; aldehyde reductase (NADPH/NADH); retinal reductase; alcohol dehydrogenase [NAD(P)(+)]
EC numbers: 1.1.1.71 (alcohol dehydrogenase [NAD(P)(+)])
Source identifiers: ModelSEED rxn36168
MetaNetX MNXR181495
